Reaction: Hyocholic acid [side 1] + hydrogencarbonate [side 2] = Hyocholic acid [side 2] + hydrogencarbonate [side 1]
Mass and charge balanced. Transport between compartments.
Compounds:
- Hyocholic acid (MNXM1093214; biggM:hyochol)
- hydrogencarbonate (MNXM1094693; chebi:17544), CHO3, charge -1, SMILES [H]OC(=O)[O-]

The same reaction in each source database:
- BiGG: Bicarbonate [extracellular] + Hyocholic acid; gamma-Muricholate [cytosol] = Bicarbonate [cytosol] + Hyocholic acid; gamma-Muricholate [extracellular]

Names: Hyocholic acid transport via bicarbonate countertransport

Source identifiers: BiGG HYOCHOLt
MetaNetX MNXR158944
